Kinetic measurements of one enzymatic reaction
Acer pseudoplatanus: fructokinase (EC 2.7.1.4). Source: A novel sucrose synthase pathway for sucrose degradation in cultured sycamore cells (PMID 16664934).
  - forward direction; tissue cell suspension culture; pH 7, 25 °C; concentration(ATP) 0 to 0.001 M, Km(ATP) 0.0001 M, concentration(D-Fructose) 0.002 M, Vmax 1.667e-06 mol s^-1 g^-1
Aeropyrum pernix: glucokinase (EC 2.7.1.2), glk (Q9YA47). Source: The First Archael ATP-Dependent Glucokinase, from the Hyperthermophilic Crenarchaeon Aeropyrum pernix, Represents a Monomeric, Extremely Thermophilic ROK Glucokinase with Broad Hexose Specificity (PMID 12374829).
  - forward direction; rate law Michaelis-Menten; pH 6.2, 90 °C; kcat 10 s^-1, Km(D-Fructose) 0.00015 M, concentration(ATP) 0.002 M, concentration(D-Fructose) 0.005 M, kcat/Km(D-Fructose) 7e+04 M^-1 s^-1, concentration(unknown compound) 0.002 mg/ml, Vmax 0.00025 katal g^-1
Ascaris suum: hexokinase (EC 2.7.1.1), Q6SYC5. Source: Ascaris suum hexokinase: purification and possible function in compartmentation of glucose 6-phosphate in muscle (PMID 1247596).
  - forward direction; tissue muscle; pH 7.4, 30 °C; concentration(ATP) 0.004 M, concentration(D-Fructose) 0 to 0.05 M, Km(D-Fructose) 0.083 M
Asterias amurensis: hexokinase (EC 2.7.1.1). Source: Purification and properties of hexokinase from the starfish, Asterias amurensis (PMID 893376).
  - forward direction; tissue pyloric cecum; pH 7.4, 21 °C; concentration(ATP) 0.002 M, Km(D-Fructose) 0.004 M
Bacteroides fragilis: hexokinase (EC 2.7.1.1), Q64YW5. Source: Characterization of the RokA and HexA broad-substrate-specificity hexokinases from Bacteroides fragilis and their role in hexose and N-acetylglucosamine utilization (PMID 15659667).
  - forward direction; pH 7; concentration(ATP) 0.002 M, Vmax 4.833e-05 mol s^-1 g^-1, Km(D-Fructose) 0.0445 M
Botrytis cinerea: hexokinase (EC 2.7.1.1), hxk (A1Z0M7). Source: The Botrytis cinerea hexokinase, Hxk1, but not the glucokinase, Glk1, is required for normal growth and sugar metabolism, and for pathogenicity on fruits (PMID 17660443).
  - forward direction; tissue mycelium; recombinant; pH 7.5; Km(D-Fructose) 0.0007 ± 4.6e-05 M, concentration(D-Fructose) 0.01 M, concentration(ATP) 0.002 M, Vmax 0.06233 ± 0.005167 mol s^-1 g^-1
Drosophila melanogaster: hexokinase (EC 2.7.1.1). Source: Multiple forms of Drosophila hexokinase. Purification, biochemical and immunological characterization (PMID 6768723).
  - forward direction; rate law Michaelis-Menten; pH 8, 25 °C; Km(D-Fructose) 0.0025 M, concentration(D-Fructose) 0 to 0.01 M, concentration(ATP) 5e-05 to 0.001 M
  - forward direction; rate law Michaelis-Menten; pH 8, 25 °C; Km(D-Fructose) 0.05 M, concentration(ATP) 5e-05 to 0.001 M, concentration(D-Fructose) 0 to 0.01 M
  - forward direction; rate law Michaelis-Menten; pH 8, 25 °C; concentration(D-Fructose) 0 to 0.01 M, concentration(ATP) 5e-05 to 0.001 M, Km(D-Fructose) 0.05 M
Escherichia coli: fructokinase (EC 2.7.1.4), mak (P23917). Source: Identifying latent enzyme activities: substrate ambiguity within modern bacterial sugar kinases (PMID 15157072).
  - forward direction; rate law Michaelis-Menten; recombinant; pH 7.6, 25 °C; kcat 14 s^-1, kcat/Km(D-Fructose) 1.1e+04 M^-1 s^-1, Km(D-Fructose) 0.0013 M
  - forward direction; rate law Michaelis-Menten; recombinant; pH 7.6, 25 °C; Km(ATP) 0.0018 M, kcat 14 s^-1
Homo sapiens: hexokinase (EC 2.7.1.1). Source: Purification and some properties of human erythrocyte hexokinase (PMID 953036).
  - forward direction; tissue erythrocyte; pH 7.25, 37 °C; Km(D-Fructose) 0.01 M, concentration(ATP) 0.005 M
Homo sapiens: hexokinase (EC 2.7.1.1), HK1 (P19367). Source: Purification, properties, and evidence for two subtypes of human placenta hexokinase type I (PMID 3341751).
  - forward direction; tissue placenta; rate law Michaelis-Menten; pH 8.1, 37 °C; concentration(D-Fructose) 0 to 0.005 M, concentration(ATP) 0.005 M, Km(D-Fructose) 0.0114 M, Vmax 0.004171 mol s^-1 g^-1
Homo sapiens: hexokinase (EC 2.7.1.1), HK1 (P19367). Source: Multiple forms of  Human Red Blood Cell Hexokinase (PMID 7061426).
  - forward direction; tissue erythrocyte; pH 8.1, 37 °C; Km(D-Fructose) 0.01 M
  - forward direction; tissue erythrocyte; pH 8.1, 37 °C; Km(D-Fructose) 0.0117 M
  - forward direction; tissue erythrocyte; pH 8.1, 37 °C; Km(D-Fructose) 0.013 M
Homo sapiens: hexokinase (EC 2.7.1.1), GCK (P35557). Source: Human beta-cell glucokinase. Dual role of Ser-151 in catalysis and hexose affinity (PMID 7730377).
  - forward direction; tissue pancreatic beta cell; rate law Michaelis-Menten; recombinant; pH 7.5, 30 °C; Vmax 0.002033 katal g^-1, concentration(D-Fructose) 5e-05 to 0.6 M, Km(D-Fructose) 0.24 ± 0.029 M
  - forward direction; tissue pancreatic beta cell
Homo sapiens: ribokinase (EC 2.7.1.15), RBKS (Q9H477). Source: Identification and characterization of human ribokinase and comparison of its properties with E. coli ribokinase and human adenosine kinase (PMID 17585908).
  - forward direction; tissue HT1080 cell; cofactor Phosphate, Mg2+; concentration(Mg2+) 0.002 M, concentration(Phosphate) 0.01 M, concentration(ATP) 0.005 M, kcat/Km(D-Fructose) 59 M^-1 s^-1
Homo sapiens: glucokinase (EC 2.7.1.2), GCK (P35557). Source: Stimulation of hepatocyte glucose metabolism by novel small molecule glucokinase activators (PMID 14988235).
  - forward direction; tissue liver; rate law Hill Cooperativity; recombinant; pH 7.1, 22 °C; S_half(D-Fructose) 0.558 ± 0.088 M, Hill coefficient(D-Fructose) 1.7 ± 0.2, concentration(ATP) 0.001 M, concentration(unknown compound) 6e-08 M
  - forward direction; tissue liver; activated by D-Glucose; rate law Hill Cooperativity; recombinant; pH 7.1, 22 °C; concentration(unknown compound) 6e-08 M, concentration(D-Glucose) 0.001 M, concentration(ATP) 0.001 M, Hill coefficient(D-Fructose) 1.6 ± 0.1, S_half(D-Fructose) 0.306 ± 0.048 M
  - forward direction; tissue liver; activated by 6-[(3isobutoxy-5-isopropoxybenzoyl)amino]nicotinic acid; rate law Hill Cooperativity; recombinant; pH 7.1, 22 °C; S_half(D-Fructose) 0.161 ± 0.015 M, concentration(6-[(3isobutoxy-5-isopropoxybenzoyl)amino]nicotinic acid) 1e-05 M, Hill coefficient(D-Fructose) 1.7 ± 0.4, concentration(ATP) 0.001 M, concentration(unknown compound) 6e-08 M
  - forward direction; tissue liver; activated by 5-({3-isopropoxy-5-[2-(3-thienyl)ethoxy]benzoyl}amino)-1,3,4-thiadiazole-2-carboxylic acid; rate law Hill Cooperativity; recombinant; pH 7.1, 22 °C; S_half(D-Fructose) 0.143 ± 0.018 M, concentration(unknown compound) 6e-08 M, concentration(5-({3-isopropoxy-5-[2-(3-thienyl)ethoxy]benzoyl}amino)-1,3,4-thiadiazole-2-carboxylic acid) 1e-05 M, Hill coefficient(D-Fructose) 1.9 ± 0.3, concentration(ATP) 0.001 M
Homo sapiens: glucokinase (EC 2.7.1.2), GCK (P35557). Source: Sugar specificity of human beta-cell glucokinase: Correlation of molecular models with kinetic measurements (PMID 7742312).
  - forward direction; tissue pancreatic beta cell; rate law Hill Cooperativity; recombinant; pH 7.5, 30 °C; Hill coefficient(D-Fructose) 1.06 ± 0.14, kcat 116.9 s^-1, Hill constant(D-Fructose) 0.24 ± 0.029 M, concentration(ATP) 0.001 M, Vmax 0.00235 mol s^-1 g^-1
Homo sapiens: glucokinase (EC 2.7.1.2), GCK (P35557). Source: Site-directed mutagenesis studies on the determinants of sugar specificity and cooperative behavior of human ß-cell Glucokinase (PMID 7961659).
  - forward direction; tissue pancreatic beta cell; rate law Hill Cooperativity; recombinant; pH 7.5, 30 °C; kcat 117.4 s^-1, concentration(ATP) 0.001 M, Hill constant(D-Fructose) 0.24 ± 0.029 M, concentration(D-Fructose) 0.005 to 1.8 M, Hill coefficient(D-Fructose) 1.06 ± 0.12
  - forward direction; tissue pancreatic beta cell
Homo sapiens: glucokinase (EC 2.7.1.2), GCK (P35557). Source: Kinetics and specificity of human B-cell glucokinase: relevance to hexose-induced insulin release (PMID 8679719).
  - forward direction; tissue B-cell; rate law Michaelis-Menten; pH 7.5, 30 °C; Vmax 0.001645 mol s^-1 g^-1, concentration(D-Fructose) 0.02 to 0.24 M, concentration(ATP) 0.005 M, Km(D-Fructose) 0.1577 M
Lactococcus lactis subsp. lactis: fructokinase (EC 2.7.1.4), Q09124. Source: Purification and properties of fructokinase I from Lactococcus lactis. Localization of scrK on the sucrose-nisin transposon Tn5306 (PMID 1658003).
  - forward direction; cofactor Mg2+; rate law Michaelis-Menten; pH 7.5; Vmax 0.003167 to 0.003333 mol s^-1 g^-1, concentration(Mg2+) 0.01 M, Km(ATP) 0.00059 M, concentration(ATP) 0 to 0.005 M, concentration(D-Fructose) 0.01 M
  - forward direction; cofactor Mg2+; rate law Michaelis-Menten; pH 7.5; Km(Mg2+) 0.00053 M, Vmax 0.003167 to 0.003333 mol s^-1 g^-1, concentration(ATP) 0.005 M, concentration(Mg2+) 0 to 0.01 M, concentration(D-Fructose) 0.01 M
  - forward direction; cofactor Mg2+; rate law Michaelis-Menten; pH 7.5; Vmax 0.003167 to 0.003333 mol s^-1 g^-1, concentration(ATP) 0.005 M, Km(D-Fructose) 0.00031 M, concentration(Mg2+) 0.01 M, concentration(D-Fructose) 0 to 0.01 M
Lactococcus lactis subsp. lactis: fructokinase (EC 2.7.1.4), scrK (Q9CFI9). Source: Uptake and metabolism of sucrose by Streptococcus lactis (PMID 6267012).
  - forward direction; Vmax 0.0001818 mol s^-1 g^-1, Km(D-Fructose) 0.00033 M, Km(ATP) 0.00022 M
  - forward direction; inhibited by D-Mannose; rate law Competitive inhibition; Ki(D-Mannose) 0.00012 M
Lysinibacillus sphaericus: glucokinase (EC 2.7.1.2), glck (A0SZU9). Source: Molecular characterization of a glucokinase with broad hexose specificity from Bacillus sphaericus strain C3-41 (PMID 17400775).
  - forward direction
Nicotiana tabacum: hexokinase (EC 2.7.1.1). Source: Isolation and functional characterization of a novel plastidic hexokinase from Nicotiana tabacum (PMID 15670855).
  - forward direction; tissue leaf; pH 8.4, 30 °C; Km(D-Fructose) 2e-05 ± 3e-06 M, concentration(D-Fructose) 0 to 0.1 M, concentration(ATP) 0.004 M, Vmax 1.667e-07 ± 1.667e-08 mol s^-1 g^-1
Nicotiana tabacum: hexokinase (EC 2.7.1.1), HXK2 (Q6Q8A5). Source: Isolation and functional characterization of a novel plastidic hexokinase from Nicotiana tabacum (PMID 15670855).
  - forward direction; tissue leaf; recombinant; pH 8.4, 30 °C; Km(D-Fructose) 1.4e-05 ± 1e-06 M, Vmax 8.5e-07 ± 1.667e-08 mol s^-1 g^-1, concentration(ATP) 0.004 M
Oryctolagus cuniculus: hexokinase (EC 2.7.1.1). Source: Solubilization, purification, and properties of rabbit brain hexokinase (PMID 7114848).
  - forward direction; tissue brain; rate law Michaelis-Menten; pH 8.1, 37 °C; concentration(ATP) 0.005 M, Km(D-Fructose) 0.0045 M
Oryctolagus cuniculus: hexokinase (EC 2.7.1.1). Source: Rabbit red blood cell hexokinase. Evidence for two distinct forms, and their purification and characterization from reticulocytes (PMID 7263629).
  - forward direction; tissue reticulocyte; pH 8.1, 37 °C; Km(D-Fructose) 0.025 M, concentration(ATP) 0.005 M
  - forward direction; tissue reticulocyte; pH 8.1, 37 °C; Km(D-Fructose) 0.004 M, concentration(ATP) 0.005 M
Oryctolagus cuniculus: hexokinase (EC 2.7.1.1). Source: Rabbit red blood cell hexokinase. Purification and properties (PMID 7354051).
  - forward direction; tissue erythrocyte; rate law Michaelis-Menten; pH 8.1, 37 °C; concentration(ATP) 0.005 M, Km(D-Fructose) 0.0178 M
Oryza sativa: fructokinase (EC 2.7.1.4), FRK1 (A2WXV8). Source: Isolation and characterization of two fructokinase cDNA clones from rice (PMID 12475618).
  - forward direction; tissue endosperm; rate law Michaelis-Menten; recombinant; pH 7.5, 37 °C; concentration(ATP) 0.002 M, Km(D-Fructose) 0.0033 M, concentration(D-Fructose) 0.0001 to 0.05 M
Oryza sativa: fructokinase (EC 2.7.1.4), FRK2 (A2YQL4). Source: Isolation and characterization of two fructokinase cDNA clones from rice (PMID 12475618).
  - forward direction; tissue endosperm; rate law Substrate inhibition; recombinant; pH 7.5, 37 °C; concentration(D-Fructose) 0.0001 to 0.05 M, Km(D-Fructose) 0.00034 M, concentration(ATP) 0.002 M
Pisum sativum: glucokinase (EC 2.7.1.2). Source: Glucokinase of pea seeds (PMID 13840).
  - forward direction; tissue seed; cofactor Mg2+; pH 8.2, 39 °C; concentration(Mg2+) 0.005 M, Vmax 1.667e-07 mol s^-1 g^-1, Km(D-Fructose) 0.03 M, concentration(ATP) 0.005 M
Rattus norvegicus: hexokinase (EC 2.7.1.1).
  - forward direction; rate law Michaelis-Menten; pH 7.5, 30 °C; Vmax 0.0004667 to 0.0006 katal g^-1, concentration(ATP) 0.005 M, Km(D-Fructose) 0.0024 M, concentration(D-Fructose) 0 to 0.1 M
  - forward direction; rate law Michaelis-Menten; pH 7.4, 21 °C; concentration(D-Fructose) 0 to 0.1 M, Km(D-Fructose) 0.0031 M, concentration(ATP) 0.005 M
Rattus norvegicus: hexokinase (EC 2.7.1.1), Hk1 (P05708). Source: Multiple forms of hexokinase in the rat: tissue distribution, age dependency, and properties (PMID 5219826).
  - forward direction; tissue muscle; rate law Michaelis-Menten; pH 7.4, 21 °C; concentration(ATP) 0.005 M, Km(D-Fructose) 0.005 M, concentration(D-Fructose) 0 to 0.1 M
Rattus norvegicus: hexokinase (EC 2.7.1.1), Hk2 (P27881). Source: Studies of 1-deoxy-D-fructose, 1-deoxy-D-glucitol, and 1-deoxy-D-minnitol as antimetabolites (PMID 135580).
  - forward direction; tissue skeletal muscle; rate law Michaelis-Menten; pH 8, 30 °C; concentration(ATP) 0.005 M, Km(D-Fructose) 0.0082 ± 0.0041 M
Rattus norvegicus: hexokinase (EC 2.7.1.1), Hk2 (P27881). Source: Multiple forms of hexokinase in the rat: tissue distribution, age dependency, and properties (PMID 5219826).
  - forward direction; tissue muscle; rate law Michaelis-Menten; pH 7.4, 21 °C; concentration(D-Fructose) 0 to 0.1 M, concentration(ATP) 0.005 M, Km(D-Fructose) 0.0024 M
  - forward direction; tissue epididymal fat pad; rate law Michaelis-Menten; pH 7.4, 21 °C; concentration(D-Fructose) 0 to 0.1 M, Km(D-Fructose) 0.003 M, concentration(ATP) 0.005 M
Rattus norvegicus: hexokinase (EC 2.7.1.1), Hk3 (P27926). Source: Hexokinase isoenzymes from the Novikoff hepatoma. Purification, kinetic and structural characterization, with emphasis on hexokinase C (PMID 3593283).
  - forward direction; tissue hepatoma cell; rate law Michaelis-Menten; pH 7.5, 30 °C; concentration(ATP) 0 to 0.005 M, Km(ATP) 0.0006 M, Vmax 0.0004667 to 0.0006 katal g^-1, concentration(D-Fructose) 0.1 M
Rattus norvegicus: hexokinase (EC 2.7.1.1), Hk3 (P27926). Source: Multiple forms of hexokinase in the rat: tissue distribution, age dependency, and properties (PMID 5219826).
  - forward direction; tissue liver; rate law Michaelis-Menten; pH 7.4, 21 °C; concentration(D-Fructose) 0 to 0.1 M, Km(D-Fructose) 0.0022 M, concentration(ATP) 0.005 M
Rattus norvegicus: fructokinase (EC 2.7.1.4). Source: SOME ASPECTS OF D-FRUCTOSE METABOLISM IN RAT LIVER (PMID 14247646).
  - forward direction; tissue liver; pH 7.5, 22 °C; specific enz. activity 5e-06 to 6.667e-06 mol s^-1 g^-1, concentration(ATP) 0.003 M, concentration(D-Fructose) 0.1 M, Km(D-Fructose) 0.0067 M
Saccharomyces cerevisiae: hexokinase (EC 2.7.1.1). Source: Studies of 1-deoxy-D-fructose, 1-deoxy-D-glucitol, and 1-deoxy-D-minnitol as antimetabolites (PMID 135580).
  - forward direction; rate law Michaelis-Menten; pH 8, 30 °C; concentration(ATP) 0.005 M, Km(D-Fructose) 0.0087 ± 0.0024 M
Saccharomyces cerevisiae: hexokinase (EC 2.7.1.1), HXK2 (P04807). Source: Substrate synergism and the kinetic mechanism of yeast hexokinase (PMID 7041974).
  - forward direction; cofactor Mg2+; rate law Random Bi Bi; pH 8, 25 °C; Vmax 1.36, specific enz. activity 2.217e-06 to 5.55e-06 katal l^-1, Vmax/Km(ATP) 2.36, Km(D-Fructose) 0.0018 M, Km(ATP) 3.6e-05 ± 3e-06 M
  - forward direction; cofactor Mg2+; rate law Random Bi Bi; pH 8, 25 °C; Km(D-Fructose) 0.00177 ± 0.00013 M, Vmax 1.36, Kd(D-Fructose) 0.0032 ± 0.0007 M, Kd(ATP) 6.1e-05 ± 7e-06 M, Km(ATP) 3.7e-05 ± 6e-06 M, specific enz. activity 2.217e-06 to 5.55e-06 katal l^-1
  - reverse direction; cofactor Mg2+; rate law Random Bi Bi; pH 7.5, 25 °C; Kd(ADP) 0.0014 ± 0.0003 M, Km(ADP) 0.00012 ± 4e-05 M, Vmax 0.68, Kd(D-Fructose 6-phosphate) 0.015 ± 0.005 M, specific enz. activity 2.217e-06 to 5.55e-06 katal l^-1, Km(D-Fructose 6-phosphate) 0.0013 ± 0.0002 M
Saccharum officinarum: fructokinase (EC 2.7.1.4). Source: Analysis of sucrose accumulation in the sugar cane culm on the basis of in vitro kinetic data (PMID 11513743).
  - forward direction; tissue stem; rate law Irreversible random Bi; concentration(D-Glucose) 0.001 M, concentration(D-Fructose) 0.001 M, Ki(D-Fructose 6-phosphate) 0.01 M, volume 1 l, Km(D-Glucose) 7e-05 M, concentration(ATP) 0.001 M, Km(ATP) 0.00025 M, Km(D-Fructose) 0.01 M, concentration(D-Glucose 6-phosphate) 0.001 M, Ki(D-Glucose 6-phosphate) 0.0001 M, Vmax 3.283e-06 M s^-1
  - forward direction; tissue stem; rate law Irreversible random Bi; Ki(ADP) 0.002 M, concentration(ATP) 0.001 M, Ki(D-Fructose) 0.012 M, concentration(D-Fructose) 0.001 M, Km(ATP) 8.5e-05 M, Vmax 2.733e-06 M s^-1, Km(D-Fructose) 0.0001 M, volume 1 l, concentration(ADP) 0.0002 M
Salmo salar: glucokinase (EC 2.7.1.2). Source: A glucokinase-like-enzyme in the liver of Atlantic salmon (Salmo salar) (PMID 8759298).
  - forward direction; tissue liver
Schizosaccharomyces pombe: hexokinase (EC 2.7.1.1), hxk2 (P50521). Source: Schizosaccharomyces pombe possesses an unusual and a conventional hexokinase: biochemical and molecular characterization of both hexokinases (PMID 8549830).
  - forward direction; recombinant; Km(D-Fructose) 0.0015 M, concentration(ATP) 0.001 M, concentration(D-Fructose) 0.01 M, Km(ATP) 0.0004 M
  - forward direction; inhibited by 2-Deoxyglucose; rate law Inhibition; recombinant; concentration(ATP) 0.001 M, Ki(2-Deoxyglucose) 0.0005 M
  - forward direction; inhibited by Glucosamine; rate law Inhibition; recombinant; concentration(ATP) 0.001 M, Ki(Glucosamine) 0.0021 M
Schizosaccharomyces pombe: hexokinase (EC 2.7.1.1), hxk1 (Q09756). Source: Schizosaccharomyces pombe possesses an unusual and a conventional hexokinase: biochemical and molecular characterization of both hexokinases (PMID 8549830).
  - forward direction; inhibited by 2-Deoxyglucose; rate law Inhibition; recombinant; Ki(2-Deoxyglucose) 0.004 M, concentration(ATP) 0.001 M
  - forward direction; recombinant; Km(D-Fructose) 0.0015 M, concentration(ATP) 0.001 M, Km(ATP) 0.0006 M, concentration(D-Fructose) 0.01 M
  - forward direction; inhibited by Glucosamine; rate law Inhibition; recombinant; concentration(ATP) 0.001 M, Ki(Glucosamine) 0.011 M
Solanum chacoense: hexokinase (EC 2.7.1.1).
  - forward direction; rate law Michaelis-Menten; recombinant; pH 8, 30 °C; concentration(D-Fructose) 0 to 0.005 M, kcat/Km(D-Fructose) 700 M^-1 s^-1, concentration(ATP) 0.001 M, Km(D-Fructose) 0.0052 ± 0.0004 M, kcat 3.78 ± 1.13 s^-1
Solanum tuberosum: hexokinase (EC 2.7.1.1), HXK1 (O64390). Source: Antisense repression of hexokinase 1 leads to an overaccumulation of starch in leaves of transgenic potato plants but not to significant changes in tuber carbohydrate metabolism (PMID 10482667).
  - forward direction; rate law Michaelis-Menten; recombinant; pH 8; concentration(ATP) 0.0025 M, Km(D-Fructose) 0.00147 M, Vmax 8.717e-06 mol s^-1 g^-1
Sulfolobus tokodaii: hexokinase (EC 2.7.1.1), ST2354 (Q96Y14). Source: Identification and characterization of an ATP-dependent hexokinase with broad substrate specificity from the hyperthermophilic archaeon Sulfolobus tokodaii (PMID 16484213).
  - forward direction; rate law Michaelis-Menten; recombinant; pH 7.5, 50 °C; Vmax 0.0013 ± 1.167e-05 mol s^-1 g^-1, concentration(ATP) 0.002 M, Km(D-Fructose) 0.03 ± 0.0007 M, concentration(D-Fructose) 0.0025 to 0.15 M, kcat/Km(D-Fructose) 1400 M^-1 s^-1
Sus scrofa: hexokinase (EC 2.7.1.1).
  - forward direction; rate law Michaelis-Menten; pH 8.1, 30 °C; Vmax 1.167e-09 katal, concentration(ATP) 0.005 M, Km(D-Fructose) 0.0015 M
Thermoproteus tenax: hexokinase (EC 2.7.1.1), hxk (Q7ZAH1). Source: The hexokinase of the hyperthermophile Thermoproteus tenax. ATP-dependent hexokinases and ADP-dependent glucokinases, teo alternatives for glucose phosphorylation in Archaea (PMID 12626506).
  - forward direction; rate law Michaelis-Menten; recombinant; pH 7.5, 50 °C; concentration(unknown compound) 0.01 to 0.02 mg/ml, concentration(D-Fructose) 0.02 M, Vmax 0.0005267 katal g^-1, Km(D-Fructose) 0.000734 M, concentration(ATP) 0.002 M
Trypanosoma brucei: hexokinase (EC 2.7.1.1).
  - forward direction; rate law Michaelis-Menten; recombinant; pH 7.9; concentration(Magnesium chloride) 0.033 M, Km(D-Fructose) 0.00035 ± 0.0003 M
Trypanosoma cruzi: hexokinase (EC 2.7.1.1).
  - forward direction; rate law Michaelis-Menten; pH 7.4, 37 °C; Km(D-Fructose) 0.00035 M, concentration(ATP) 0.005 M
Zea mays: fructokinase (EC 2.7.1.4). Source: Separation and characterization of four hexose kinases from developing maize kernels (PMID 16666661).
  - forward direction; tissue seed; rate law Uncompetitive substrate inhibition; pH 8.5, 30 °C; concentration(ATP) 0 to 0.0025 M, Ki(D-Fructose) 0.00142 ± 0.00032 M, concentration(D-Fructose) 0.001 to 0.005 M
  - forward direction; tissue seed; rate law Michaelis-Menten; pH 8.5, 30 °C; concentration(ATP) 0 to 0.0025 M, Vmax 6.083e-06 mol s^-1 g^-1, concentration(D-Fructose) 0.0005 M, Km(ATP) 0.000764 ± 0.000164 M
  - forward direction; tissue seed; rate law Uncompetitive substrate inhibition; pH 8.5, 30 °C; Ki(D-Fructose) 0.00208 ± 0.00045 M, concentration(ATP) 0 to 0.0025 M, concentration(D-Fructose) 0.001 to 0.005 M
  - forward direction; tissue seed; rate law Michaelis-Menten; pH 8.5, 30 °C; Km(ATP) 0.000674 ± 0.000235 M, concentration(D-Fructose) 0.0005 M, Vmax 9e-06 mol s^-1 g^-1, concentration(ATP) 0 to 0.0025 M
  - forward direction; tissue seed; rate law Michaelis-Menten; pH 8.5, 30 °C; concentration(ATP) 0.0025 M, Km(D-Fructose) 0.000148 ± 2.6e-05 M, concentration(D-Fructose) 0 to 0.0005 M, Vmax 6.083e-06 mol s^-1 g^-1
  - forward direction; tissue seed; rate law Michaelis-Menten; pH 8.5, 30 °C; Km(D-Fructose) 0.000121 ± 1.1e-05 M, Vmax 9e-06 mol s^-1 g^-1, concentration(ATP) 0.0025 M, concentration(D-Fructose) 0 to 0.0005 M

Reaction: ATP + D-Fructose <-> ADP + D-Fructose 6-phosphate (SABIO-RK)